Isopentenyl diphosphate biosynthesis via DXP pathway in Pseudomonas fluorescens (strain SBW25)

Class: Isoprenoid biosynthesis

Sub-pathway: isopentenyl diphosphate from 1-deoxy-D-xylulose 5-phosphate
Step 1 of 6: 1-deoxy-D-xylulose 5-phosphate reductoisomerase, gene dxr (PFLU_1276), UniProt C3K601, EC 1.1.1.267
  1-deoxy-D-xylulose 5-phosphate + NADPH + H(+) => 2-C-methyl-D-erythritol 4-phosphate + NADP(+) [RHEA:13717]
  Cofactors: Mg(2+), Mn(2+)
  Evidence for the pathway: by sequence model
Step 2 of 6: 2-C-methyl-D-erythritol 4-phosphate cytidylyltransferase, gene ispD (PFLU_1293), UniProt C3K6H8, EC 2.7.7.60
  2-C-methyl-D-erythritol 4-phosphate + CTP + H(+) = 4-CDP-2-C-methyl-D-erythritol + diphosphate [RHEA:13429]
  Evidence for the pathway: by sequence model
Step 3 of 6: 4-diphosphocytidyl-2-C-methyl-D-erythritol kinase, gene ispE (PFLU_0733), UniProt C3KDC2, EC 2.7.1.148
  4-CDP-2-C-methyl-D-erythritol + ATP = 4-CDP-2-C-methyl-D-erythritol 2-phosphate + ADP + H(+) [RHEA:18437]
  Function: Catalyzes the phosphorylation of the position 2 hydroxy group of 4-diphosphocytidyl-2C-methyl-D-erythritol.
  Evidence for the pathway: by sequence model
Step 4 of 6: 2-C-methyl-D-erythritol 2,4-cyclodiphosphate synthase, gene ispF (PFLU_1297), UniProt C3K703, EC 4.6.1.12
  4-CDP-2-C-methyl-D-erythritol 2-phosphate = 2-C-methyl-D-erythritol 2,4-cyclic diphosphate + CMP [RHEA:23864]
  Cofactors: a divalent metal cation
  Function: Involved in the biosynthesis of isopentenyl diphosphate (IPP) and dimethylallyl diphosphate (DMAPP), two major building blocks of isoprenoid compounds. Catalyzes the conversion of 4-diphosphocytidyl-2-C-methyl-D-erythritol 2-phosphate (CDP-ME2P) to 2-C-methyl-D-erythritol 2,4-cyclodiphosphate (ME-CPP) with a corresponding release of cytidine 5-monophosphate (CMP).
  Evidence for the pathway: by sequence model
Step 5 of 6: 4-hydroxy-3-methylbut-2-en-1-yl diphosphate synthase (flavodoxin), gene ispG (PFLU_5057), UniProt C3K1L4, EC 1.17.7.3
  (2E)-4-hydroxy-3-methylbut-2-enyl diphosphate + oxidized [flavodoxin] + H2O + 2 H(+) = 2-C-methyl-D-erythritol 2,4-cyclic diphosphate + reduced [flavodoxin] [RHEA:43604]
  Cofactors: [4Fe-4S] cluster
  Function: Converts 2C-methyl-D-erythritol 2,4-cyclodiphosphate (ME-2,4cPP) into 1-hydroxy-2-methyl-2-(E)-butenyl 4-diphosphate.
  Evidence for the pathway: by sequence model
Step 6 of 6: 4-hydroxy-3-methylbut-2-enyl diphosphate reductase, gene ispH (PFLU_0771), UniProt C3KDX7, EC 1.17.7.4
  isopentenyl diphosphate + 2 oxidized [2Fe-2S]-[ferredoxin] + H2O = (2E)-4-hydroxy-3-methylbut-2-enyl diphosphate + 2 reduced [2Fe-2S]-[ferredoxin] + 2 H(+) [RHEA:24488]
  dimethylallyl diphosphate + 2 oxidized [2Fe-2S]-[ferredoxin] + H2O = (2E)-4-hydroxy-3-methylbut-2-enyl diphosphate + 2 reduced [2Fe-2S]-[ferredoxin] + 2 H(+) [RHEA:24825]
  Cofactors: [4Fe-4S] cluster
  Function: Catalyzes the conversion of 1-hydroxy-2-methyl-2-(E)-butenyl 4-diphosphate (HMBPP) into a mixture of isopentenyl diphosphate (IPP) and dimethylallyl diphosphate (DMAPP). Acts in the terminal step of the DOXP/MEP pathway for isoprenoid precursor biosynthesis.
  Evidence for the pathway: by sequence model
